MNXR132827: cytokinin dehydrogenase

Reaction: Reduced acceptor + salicylaldehyde + adenine = 2-Hydroxybenzyladenine + ubiquinone-0 + H2O
Not balanced or not checked.
Compounds:
- Reduced acceptor (MNXM1102420; sabiorkM:3063)
- salicylaldehyde (MNXM1593; chebi:16008), C7H6O2, charge 0, SMILES O=CC1=CC=CC=C1O
- adenine (MNXM168; chebi:16708), C5H5N5, charge 0, SMILES NC1=C2N=CNC2=NC=N1
- 2-Hydroxybenzyladenine (MNXM164139; sabiorkM:18771), C12H11N5O, charge 0, SMILES NC1=C2N=CN=C2NC(CC2=CC=CC=C2O)=N1
- ubiquinone-0 (MNXM7858; chebi:27906), C9H10O4, charge 0, SMILES COC1=C(OC)C(=O)C(C)=CC1=O
- H2O (WATER; mnx:WATER), H2O, charge 0, SMILES [H]O[H]
EC numbers: 1.5.99.12 (cytokinin dehydrogenase)

The same reaction in each source database:
- SABIO-RK 6624: H2O + 2,3-Dimethoxy-5-methyl-1,4-benzoquinone + 2-Hydroxybenzyladenine = Adenine + Reduced acceptor + Salicylaldehyde
